Caption: Restoring tumor immunity by blocking the CTLA-4 and PD-1/PD-L1 pathways. At the priming phase, Tregs inhibit the activation of naïve CD8+T cells by consuming interleukin-2, which is produced by CD4 + T cells. Effector Tregs suppress the maturation of antigen presenting cells through the CTLA-4/B7 pathway. In addition, naïve CD8+T cells are inactivated by expressing CTLA-4 on the surface, which binds to B7 on antigen presenting cells, resulting in the inhibition of CD8+ T cell activation. The anti-CTLA-4 antibody blocks inhibitory signaling by binding to CTLA-4 on naïve T cells (①). The anti-PD-L1 antibody blocks inhibitory signaling to PD-L1, expressed on activated CD8+ T cells (②). Anti-CTLA-4 inhibits the binding between B7 and CTLA-4 on the Treg (③). Finally, CD8+ T cells are induced and activated to become CTL (④). At the effector phase, PD-L1 is expressed on cancer cells and tumor infiltrating macrophages (①). The anti-PD-1/PD-L1 antibody blocks inhibitory signaling (②). The anti-CTLA-4 antibody eliminates Tregs through ADCC at the tumor tissue (③). These blockades of the CTLA-4 and PD-1/PD-L1 pathways restore the antitumor activity of CTL in the cancer immune microenvironment. ADCC, antibody-dependent cellular cytotoxicity; DC, dendritic cell; CTL, cytotoxic T cells; Treg, regulatory T cells.
Paper: Durvalumab Plus Tremelimumab: A Novel Combination Immunotherapy for Unresectable Hepatocellular Carcinoma. Masatoshi Kudo. Liver Cancer. 2022 Apr;11(2):87-93. PMC9109076, F1
Pathway figure: Durvalumab Plus Tremelimumab: A Novel Combination Immunotherapy for Unresectable Hepatocellular Carcinoma
